butan-1-ol:ferricytochrome c oxidoreductase
KEGG reaction R11343

Equation:
1-Butanol + Ferricytochrome c <=> Butanal + Ferrocytochrome c + H+

Compounds:
  H+ (C00080, H)
  Ferricytochrome c (C00125, C42H44FeN8O8S2R4)
  Ferrocytochrome c (C00126, C42H44FeN8O8S2R4)
  Butanal (C01412, C4H8O)
  1-Butanol (C06142, C4H10O)

Substrate-product pairs:
  Butanal / 1-Butanol (RC00087)

Enzymes:
  1-butanol dehydrogenase (cytochrome c) (EC 1.1.2.9)

Cross-references:
  RHEA: 43435
